# CTSG signalling
Organism: Mus musculus
Source: CellChatDB v2

Ligand -> receptor pairs (+ joins subunits):
1. Ctsg -> Fpr1 (secreted signaling; PMID 26516201)

Ligand-side genes: Ctsg (Cathepsin G)
Receptor genes: Fpr1 (N-formyl peptide receptor 1)